Pathway figure: KEGG autophagy pathway (nt06532)
Paper: Integrated Bioinformatics and Experimental Analysis Revealed Crosstalk Between IL-6, Autophagy, Ubiquitination, and Key miRNAs in Female Infertility: Insights from Ovarian Endometriosis and Polycystic Ovary Syndrome. Saber Nahdi, et al. Cells. 2025 Nov;14(21). PMC12610108, F12
Automatic matches of the figure's words to Homo sapiens gene names (unchecked): INS, PTEN, TSC2, PPIA, TANK, ATG13, UVRAG, ATG12, CTSL, CTSB, SNAR-D, KL, YKT6

Caption: The KEGG autophagy pathway (nt06532). The core molecular machinery of macroautophagy, including the mTOR signaling pathway, which inhibits ULK1 and the LC3 conjugation system. Genes highlighted in purple (ULK1/2, Beclin 1, LC3, ATG5, ATG7) are key targets of miR-9-3p and miR-9-5p identified in this study, demonstrating their role in regulating autophagic flux
